arhgef11 (ZFIN:ZDB-GENE-070604-1)
GO-CAM causal activity model. Organism: Danio rerio.

Annotated activities:
- arhgef11 has G-protein alpha-subunit binding [physical interaction: PMID 19307601]
- arhgef11 acts causally upstream of or within epithelial cilium movement involved in extracellular fluid movement [mutant phenotype: PMID 17267448]
- arhgef11 acts causally upstream of or within otolith development [mutant phenotype: PMID 17267448]
- arhgef11 acts causally upstream of or within determination of left/right symmetry [mutant phenotype: PMID 17267448]
- arhgef11 acts causally upstream of or within regulation of actin cytoskeleton organization [mutant phenotype: PMID 19307601]
- arhgef11 acts causally upstream of or within stress fiber assembly [direct assay: PMID 17267448]